Pathway figure: Gallium-containing anticancer compounds
Paper: Gallium-containing anticancer compounds. Christopher R Chitambar. Future Med Chem. ;4(10):1257-1272. PMC3574811, Figure 3

Caption: An early event in the cellular response to gallium(III) is an increase in intracellular ROS of mitochondrial origin. Changes in zinc homeostasis along with ROS generation induce the expression of MT2A. HO-1 gene expression is triggered by ROS via the p38 MAP kinase pathway and activation of transcription factor Nrf2. MT2A and HO-1 are cytoprotective. The iron-dependent R2 subunit of ribonucleotide reductase is inhibited by gallium(III). Apoptosis is triggered through Bax activation and the mitochondrial release of Cyto c leading to caspase-3 activation. Direct action of gallium(III) on the mitochondria is also likely. Cell death ensues when cytoprotective responses are overwhelmed.ARE: Antioxidant response element; Cyto c: Cytochrome c; MRE: Metal-responsive elements; ROS: Reactive oxygen species; RR: Ribonucleotide reductase.
